EC 1.14.14.165: indole-3-carbonyl nitrile 4-hydroxylase (BRENDA)
Synonyms: At4g31970, CYP82C2
MetaCyc pathways: 4-hydroxyindole-3-carbonyl nitrile biosynthesis

Protein in Arabidopsis thaliana: CYP82C2 (O49394) [Liu 2010, Kruse 2008, Rajniak 2015]
Natural substrates and products in Arabidopsis thaliana: indole-3-carbonyl nitrile + [reduced NADPH-hemoprotein reductase] + O2 -> 4-hydroxyindole-3-carbonyl nitrile + [oxidized NADPH-hemoprotein reductase] + H2O (the enzyme is involved in biosynthesis of small cyanogenic compounds that take part in pathogen defense) [Rajniak 2015]
Substrates and products in Arabidopsis thaliana: 8-methoxypsoralen + [reduced NADPH-hemoprotein reductase] + O2 -> 5-hydroxy-8-methoxypsoralen + [oxidized NADPH-hemoprotein reductase] + H2O [Kruse 2008]; indole-3-carbonyl nitrile + [reduced NADPH-hemoprotein reductase] + O2 -> 4-hydroxyindole-3-carbonyl nitrile + [oxidized NADPH-hemoprotein reductase] + H2O [Rajniak 2015]
Cofactors in Arabidopsis thaliana: cytochrome P-450 (a cytochrome P-450 (heme thiolate) enzyme) [Liu 2010, Kruse 2008, Rajniak 2015]
Function in Arabidopsis thaliana: malfunction (reduced resistance to the necrotrophic fungus Botrytis cinerea is caused by a mutation in the cytochrome P450 protein CYP82C2.Overexpression of CYP82C2 is sufficient to increase plant resistance to this pathogen) [Liu 2010]; metabolism (CYP82C2 modulates jasmonate-induced root growth inhibition, defense gene expression and indole glucosinolate biosynthesis) [Liu 2010]; metabolism (the enzyme is involved in biosynthesis of small cyanogenic compounds that take part in pathogen defense) [Rajniak 2015]
Expression in Arabidopsis thaliana: up-regulated (highly expressed under a variety of pathogen treatment conditions. Expression is strongly upregulated 24 h after inoculation with the bacterial pathogen Pseudomonas syringae pv. tomato DC3000) [Rajniak 2015]
Source tissue in Arabidopsis thaliana: flower (highest expression level of CYP82C2 is found in roots, followed by flowers, with relatively low expression in stems and leaves) [Liu 2010]; leaf (highest expression level of CYP82C2 is found in roots, followed by flowers, with relatively low expression in stems and leaves) [Liu 2010]; root (highest expression level of CYP82C2 is found in roots, followed by flowers, with relatively low expression in stems and leaves) [Liu 2010]; stem (highest expression level of CYP82C2 is found in roots, followed by flowers, with relatively low expression in stems and leaves) [Liu 2010]; seedling [Kruse 2008]
Application in Arabidopsis thaliana: synthesis (the therapeutic compound 8-methoxypsoralen is hydroxylated by plants overexpressing CYP82C2 or CYP82C4, forming 5-hydroxy-8-methoxypsoralen) [Kruse 2008]
Names used in Arabidopsis thaliana: CYP82C2 [Liu 2010, Kruse 2008, Rajniak 2015]; At4g31970 [Rajniak 2015]

References:
[Liu 2010] Liu, F.; Jiang, H.; Ye, S.; Chen, W.P.; Liang, W.; Xu, Y.; Sun, B.; Sun, J.; Wang, Q.; Cohen, J.D.; Li, C. The Arabidopsis P450 protein CYP82C2 modulates jasmonate-induced root growth inhibition, defense gene expression and indole glucosinolate biosynthesis (2010), Cell Res., 20, 539-552 .
[Kruse 2008] Kruse, T.; Ho, K.; Yoo, H.D.; Johnson, T.; Hippely, M.; Park, J.H.; Flavell, R.; Bobzin, S. In planta biocatalysis screen of P450s identifies 8-methoxypsoralen as a substrate for the CYP82C subfamily, yielding original chemical structures (2008), Chem. Biol., 15, 149-156 .
[Rajniak 2015] Rajniak, J.; Barco, B.; Clay, N.K.; Sattely, E.S. A new cyanogenic metabolite in Arabidopsis required for inducible pathogen defence (2015), Nature, 525, 376-379 .